16-hydroxy-ilicicolin A epoxide = ascofuranol
Rhea reaction RHEA:63108

Left side:
- 16-hydroxy-ilicicolin A epoxide [16-hydroxy-ilicicolin A epoxide(1−)]: CHEBI:146158; formula C23H30ClO5, charge -1; SMILES C/C(=C\Cc1c([O-])c(Cl)c(C)c(C=O)c1O)CC/C=C(\C)[C@@H](O)C[C@@H]1OC1(C)C
Right side:
- ascofuranol [ascofuranol(1−)]: CHEBI:146159; formula C23H30ClO5, charge -1; SMILES C/C(=C\Cc1c([O-])c(Cl)c(C)c(C=O)c1O)CC/C=C(\C)[C@@H]1C[C@H](O)C(C)(C)O1
Reaction SMILES (left to right): CC1=C(C=O)C(O)=C(C/C=C(\C)CC/C=C(\C)[C@@H](O)C[C@@H]2OC2(C)C)C([O-])=C1Cl>>[H][C@@]1(/C(C)=C/CC/C(C)=C/CC2=C(O)C(C=O)=C(C)C(Cl)=C2[O-])C[C@H](O)C(C)(C)O1
Status: approved, chemically balanced.

Enzymes curated in Swiss-Prot (1 proteins, 1 organisms):
- Acremonium egyptiacum (Oospora egyptiaca): ascI, Terpene cyclase ascI (A0A455R4Z0; physiological direction left-to-right; experimental; PMID:30952781, PMID:35418536)

Literature: PMID:30952781
